# Teriparatide acetate (JAN)
KEGG drug D03358
Also called: Human PHT (TN)

Properties:
* Formula: C181H291N55O51S2. (C2H4O2)5
* Exact mass: 4415.2366
* Mol weight: 4417.98
* Type: Peptide
* Sequence: Ser Val Ser Glu Ile Gln Leu Met His Asn Leu Gly Lys His Leu Asn Ser Met Glu Arg Val Glu Trp Leu Arg Lys Lys Leu Gln Asp Val His Asn Phe-OH

Efficacy:
* Diagnostic (parathyroid function), Osteoporosis agent, Parathyroid hormone receptor agonist

Targets:
* PTH1R

Pathways of the targets:
* Neuroactive ligand-receptor interaction (hsa04080)
* Hormone signaling (hsa04081)
* Parathyroid hormone synthesis, secretion and action (hsa04928)
* Endocrine and other factor-regulated calcium reabsorption (hsa04961)

Networks:
* CaSR-PTH signaling (nt06318)

Class:
* Hormonal agent
* DG01661  Parathyroid hormone and parathyroid hormone-related protein analog
* Musculo-skeletal system agent
* DG03232  Osteoporosis agent

Classification:
* Anatomical Therapeutic Chemical (ATC) classification > H SYSTEMIC HORMONAL PREPARATIONS, EXCL. SEX HORMONES AND INSULINS > H05 CALCIUM HOMEOSTASIS > H05A PARATHYROID HORMONES AND ANALOGUES > H05AA Parathyroid hormones and analogues > H05AA02 Teriparatide
* USP drug classification > Metabolic Bone Disease Agents > Calcium Regulating Hormones > Teriparatide
* Therapeutic category of drugs in Japan > 2  Agents affecting individual organs > 24  Hormones > 243  Thyroid and parathyroid hormone preparations > 2439  Others
* Therapeutic category of drugs in Japan > 7  Agents not mainly for therapeutic purpose > 72  Intracorporeal diagnostic agents > 722  Various function testing reagents > 7223  Diagnostic reagents for endocrine function
* Drug groups > Hormonal agent > DG01661  Parathyroid hormone and parathyroid hormone-related protein analog > DG00512  Teriparatide
* Drug groups > Musculo-skeletal system agent > DG03232  Osteoporosis agent > DG00512  Teriparatide
* Target-based classification of drugs > G Protein-coupled receptors > Secretin receptor family > Parathyroid hormone > PTH1R

Comment:
* Therapeutic category: 2439 7223
* ATC code: H05AA02
* Chemical structure group: DG00512
* Product (DG00512): D06078<JP/US> D03358<JP> D06546<US>

Cross-references:
* PubChem: 17397507
